A lipid-related gene of Homo sapiens (LIPID MAPS Proteome Database).

EC Number: 5.1.99.1
Summary: The product of this gene catalyzes the interconversion of D- and L-methylmalonyl-CoA during the degradation of branched chain amino acids. odd chain-length fatty acids, and other metabolites. Mutations in this gene result in methylmalonyl-CoA epimerase deficiency, which is presented as mild to moderate methylmalonic aciduria. [provided by RefSeq, Jul 2008]
Catalytic Activity: (R)-methylmalonyl-CoA = (S)-methylmalonyl-CoA.
Disease: Methylmalonyl-CoA epimerase deficiency (MCEED) [MIM
Similarity: Belongs to the glyoxalase I family.
Subcellular Location: Mitochondrion .
KEGG pathways: Carbon metabolism; Glyoxylate and dicarboxylate metabolism; Metabolic pathways
Reactome pathways: Propionyl-CoA catabolism
GO function: metal ion binding (IEA); methylmalonyl-CoA epimerase activity (IDA)
GO process: cellular lipid metabolic process (TAS); fatty acid beta-oxidation (TAS); L-methylmalonyl-CoA metabolic process (IDA); short-chain fatty acid catabolic process (TAS); small molecule metabolic process (TAS)
GO component: mitochondrial matrix (TAS)
Domains: Glyoxalase/Bleomycin resistance protein/Dihydroxybiphenyl dioxygenase; Methylmalonyl-CoA epimerase

The entry described above is MCEE, methylmalonyl CoA epimerase (Homo sapiens).